# SWI/SNF complex
Type: complex
Organism: Homo sapiens
Identifier: SIGNOR-C92
Members: ARID1A, ACTL6A, SMARCA4, SMARCB1, ARID2, ARID1B, SMARCC2, SMARCC1, SMARCE1, SMARCD1

Targets:
SWI/SNF complex (complex) up-regulates Epigenetic_regulation (phenotype) (indirect). PMID 33941852
SWI/SNF complex (complex) down-regulates Proliferation (phenotype) (indirect). PMID 12226744
SWI/SNF complex (complex) up-regulates the activity of RUNX1 by binding. PMID 20506188
SWI/SNF complex (complex) up-regulates the activity of TP53 by binding. PMID 11950834
SWI/SNF complex (complex) is a component of MYOD1/SWI/SNF complex (complex). PMID 17194702
SWI/SNF complex (complex) is a component of Myog/SWI/SNF complex (complex). PMID 17194702
SWI/SNF complex (complex) increases the expression of CDKN2A by transcriptional regulation (indirect). PMID 18332116
SWI/SNF complex (complex) increases the expression of CDKN2B by transcriptional regulation (indirect). PMID 18332116
SWI/SNF complex (complex) represses the expression of CCND1 by transcriptional regulation (indirect). PMID 12138206
SWI/SNF complex (complex) represses the expression of MYC by transcriptional regulation (indirect). PMID 16452181